GSK-2816126
Homo sapiens, Comparative Toxicogenomics Database, MeSH C577920

GSK-2816126 results in increased expression of mRNA:
- ALPL, EGR1, HEY1, IBSP, MSX2, NKX3-2, RUNX2, TNFRSF11B (PMID 26424790)
- APOE (PMID 30971429)

GSK-2816126 results in decreased expression of protein:
- AR, CASP3, CASP8, CCNB1, EED, EZH2, KLK3, SUZ12 (PMID 32805266)

GSK-2816126 results in decreased expression of mRNA:
- ADIPOQ, FABP4, PPARG, TWIST2 (PMID 26424790)

GSK-2816126 results in increased expression of protein:
- ALPL (PMID 26424790)

GSK-2816126 results in decreased expression of protein alternative form:
- AR (PMID 32805266)

GSK-2816126 results in decreased activity of protein:
- EZH2 (PMID 26424790)

Interactions in context:
- BMP2 protein inhibits the reaction [GSK-2816126 results in increased expression of ALPL mRNA] (PMID 26424790)
- [enzalutamide co-treated with GSK-2816126] inhibits the reaction [AR protein binds to [EZH2 protein binds to SUZ12 protein binds to EED protein]] (PMID 32805266)
- enzalutamide promotes the reaction [GSK-2816126 results in decreased expression of EED protein] (PMID 32805266)
- GSK-2816126 promotes the reaction [enzalutamide results in decreased expression of EED protein] (PMID 32805266)
- [enzalutamide co-treated with GSK-2816126] results in increased expression of MAP1LC3B protein modified form (PMID 32805266)
- [enzalutamide co-treated with GSK-2816126] results in increased cleavage of PARP1 protein (PMID 32805266)
- enzalutamide promotes the reaction [GSK-2816126 results in decreased expression of SUZ12 protein] (PMID 32805266)
- GSK-2816126 promotes the reaction [enzalutamide results in decreased expression of SUZ12 protein] (PMID 32805266)

Effects on cell and tissue processes:
- [enzalutamide co-treated with GSK-2816126] results in decreased activation of protein kinase B activity, in Prostate, Cell Line, Tumor (PMID 32805266)
- [GSK-2816126 results in decreased activity of EZH2 protein] which results in decreased histone H3-K27 trimethylation, in Adipose Tissue, Mesenchymal Stem Cells, Cells, Cultured (PMID 26424790)
- GSK-2816126 results in decreased histone H3-K27 trimethylation, in Adipose Tissue, Mesenchymal Stem Cells, Cells, Cultured (PMID 26424790)
- GSK-2816126 results in increased negative regulation of cell migration, in Prostate, Cell Line, Tumor (PMID 32805266)
- enzalutamide promotes the reaction [GSK-2816126 results in increased negative regulation of cell population proliferation], in Prostate, Cell Line, Tumor (PMID 32805266)
- GSK-2816126 promotes the reaction [enzalutamide results in increased negative regulation of cell population proliferation], in Prostate, Cell Line, Tumor (PMID 32805266)
- GSK-2816126 results in increased negative regulation of cell population proliferation, in MCF-7 Cells (PMID 32001260)
- GSK-2816126 results in increased negative regulation of cell population proliferation, in Prostate, Cell Line, Tumor (PMID 32805266)
- GSK-2816126 results in increased negative regulation of histone H3-K27 trimethylation, in Adipocytes, Cells, Cultured (PMID 30971429)
- GSK-2816126 results in increased negative regulation of histone H3-K27 trimethylation, in Prostate, Cell Line, Tumor (PMID 32805266)
- GSK-2816126 results in increased negative regulation of mitotic cell cycle, in Prostate, Cell Line, Tumor (PMID 32805266)
- GSK-2816126 results in increased positive regulation of cholesterol import, in Adipocytes, Cells, Cultured (PMID 30971429)
- GSK-2816126 results in decreased positive regulation of fat cell differentiation, in Adipose Tissue, Mesenchymal Stem Cells, Cells, Cultured (PMID 26424790)
- GSK-2816126 inhibits the reaction [Glucose results in increased positive regulation of lipid storage], in Adipocytes, Cells, Cultured (PMID 30971429)
- GSK-2816126 results in increased positive regulation of lipid storage, in Adipocytes, Cells, Cultured (PMID 30971429)
- [GSK-2816126 results in decreased activity of EZH2 protein] which results in increased positive regulation of osteoblast differentiation, in Adipose Tissue, Mesenchymal Stem Cells, Cells, Cultured (PMID 26424790)
- GSK-2816126 results in increased positive regulation of osteoblast differentiation, in Adipose Tissue, Mesenchymal Stem Cells, Cells, Cultured (PMID 26424790)
- GSK-2816126 results in increased positive regulation of very-low-density lipoprotein particle clearance, in Adipocytes, Cells, Cultured (PMID 30971429)
